FAM98A (Homo sapiens): relations recorded in Comparative Toxicogenomics Database
Gene-to-gene relations here were derived automatically, often by joining two papers through a shared chemical. They need not mean that one gene acts on the other.

FAM98A has its expression controlled by NOG [PMID 27188386]; PIK3CA [PMID 20453058].
FAM98A has its state changed by OGA.
FAM98A is affected by 17beta-estradiol [PMID 31614463]; 2,2',4,4'-Tetrabromodiphenyl ether [PMID 31675489]; 2,4,6-tribromophenol [PMID 31675489]; 2-methylcholine [PMID 21179406]; Bisphenol B [PMID 34186270]; FR900359 [PMID 37730182]; Lactic Acid [PMID 30851411]; Resveratrol [PMID 23557933]; all-trans-retinoic acid [PMID 33167477]; benzene [PMID 19162166]; benzo[a]pyrene diol epoxide I [PMID 19150397]; bis(2-ethylhexyl) phthalate [PMID 31163220]; bisphenol A [PMID 31675489, 37567409]; carcinogenic agent [PMID 22269147]; chloropicrin [PMID 26352163]; cisplatin [PMID 27594783]; cyclosporin A [PMID 20106945]; dorsomorphin [PMID 27188386]; doxorubicin [PMID 29803840]; enzyme inhibitor [PMID 23301498]; ethyl methanesulfonate [PMID 23649840]; isobutanol [PMID 29432896]; ivermectin [PMID 32959892]; methyl methanesulfonate [PMID 23649840]; mutagen [PMID 22269147].
FAM98A is affected by polychlorobiphenyl [PMID 21334430]; quercetin [PMID 21632981]; ribonucleotide; sodium arsenite [PMID 30528433]; sunitinib [PMID 31533062]; trichostatin A [PMID 24935251]; valproic acid [PMID 23179753, 24383497, 24935251, 25979313, 26272509, 27188386 and 1 more].